In Vivo Tumorigenesis Was Observed after Injection of In Vitro Expanded Neural Crest Stem Cells Isolated from Adult Bone Marrow
In Vivo Tumorigenesis Was Observed after Injection of In Vitro Expanded Neural Crest Stem Cells Isolated from Adult Bone Marrow. Sabine Wislet-Gendebien, et al. PLoS One. 2012;7(10):e46425. PMC3465331, F6

G1/S checkpoints regulation pathway highlights regulated genes in the comparison between Asclepios and NCSC mix. Red genes are over-expressed and Green genes are down-expressed in Asclepios. Fold changes from the comparison are written for single (non complex) genes. This pathway was build with Ingenuity Pathway Analysis software. Major tumor suppressors are down regulated suggesting a high proliferation of Asclepios cells.

Candidate Homo sapiens genes, from OCR of the figure and alias matching: PAK1IP1, ATM, ATR, MDM2, SMAD4, SMAD3, MAX, NRG1, SUV39H1, DHFR, PCNA
Candidate Mus musculus genes, from OCR of the figure and alias matching: Pak1ip1, Atm, Atr, Mdm2, Smad4, Smad3, Max, Nrg1, Suv39h1, Myc, tk, Dhfr, Pcna
